A KEGG ortholog group

Name of this ortholog: SAP domain-containing ribonucleoprotein
KEGG ortholog K18732
Symbol: SARNP, CIP29, THO1

[Genes in model organisms]
Homo sapiens (human): SARNP
Mus musculus (house mouse): Sarnp
Drosophila melanogaster (fruit fly): CG8149
Caenorhabditis elegans (nematode): Y53G8AR.6
Saccharomyces cerevisiae (budding yeast): THO1
Arabidopsis thaliana (thale cress): MOS11
Rattus norvegicus (rat): Sarnp
Schizosaccharomyces pombe (fission yeast): mlo1
Oryza sativa japonica (Japanese rice): 4332457
